Possible Homo sapiens genes, matched automatically to the figure's text: TNF, TLR4, TRADD, STAT3, TRAF2, IRS1, MTOR, NLRP3, MIF

Caption: Cross-talk between insulin and inflammatory signaling pathways. Inflammatory signaling pathways activated by SFA or by pro-inflammatory cytokines IL-1β, IL-6, and TNF-α initiate a cascade of events that promote the release of further inflammatory mediators. These signaling events converge at the NF-κB and MAPK pathways, resulting in the translocation of transcription factors to the nucleus, transcriptional activation, and cytokine production. The inflammasome is activated through a two-hit process; with obesity the first hit occurs when TLR4 is activated by SFAs and this results in pro-IL-1β production, ATP or ceramides then provide the second hit. The NLRP3 inflammasome acts on pro-caspase-1 causing the release of caspase-1; caspase-1 then acts upon pro-IL-1β cleaving this precursor to the active IL-1β form. Insulin signaling promotes glucose uptake by promoting the translocation of GLUT4 to the cell surface plasma membrane. Inflammatory signaling pathways can alter the phosphorylation status of IRS-1. IRS-1 is crucial in the insulin signaling pathway, tyrosine phosphorylation is associated with an insulin sensitive state. IKKβ and JNK can promote serine phosphorylation of IRS-1 and this phosphorylation state is linked to insulin resistance and reduced glucose uptake.
Paper: Mechanisms of Obesity-Induced Inflammation and Insulin Resistance: Insights into the Emerging Role of Nutritional Strategies. Maeve A. McArdle, et al. Front Endocrinol (Lausanne). 2013;4:52. PMC3650620, Figure 4
Pathway figure: Cross-talk between insulin and inflammatory signaling pathways
